Organism: Neisseria polysaccharea

Sub-pathway: AMP from ADP
Step 1 of 1: Adenylate kinase, gene adk, UniProt Q59627, EC 2.7.4.3
  AMP + ATP = 2 ADP [RHEA:12973]
  Location: Cytoplasm
  Evidence for the pathway: by sequence model

Pathway: AMP biosynthesis via salvage pathway (purine metabolism) in Neisseria polysaccharea.
